KIAA1958: innate immunity interactions
Curated in InnateDB. Organism: Homo sapiens.

AQP1 interacts with KIAA1958 (physical association). two hybrid, PMID 25416956